bupropion degradation

Organism: Homo sapiens
Source: HumanCyc (gene list; steps from MetaCyc)

Identifier: PWY66-241
Pathway class: Degradation/Utilization/Assimilation - Other
Expected taxonomic range: Mammalia

Steps:
1. bupropion => 3-chlorobenzoate (RXN66-184)
2. 3-chlorobenzoate + glycine => m-chlorohippurate + H2O (RXN66-185)
3. bupropion => erythrohydrobupropion (EC 1.1; RXN66-183)
4. bupropion + NADPH + dioxygen => hydroxybupropion + NADP+ + H2O (EC 1.14.14.1; RXN66-181)
   enzyme: bupropion hydroxylase, encoded by CYP2B6; cofactors: NADPH; inhibited by 2-phenyl-2-(1-piperdinyl)propane; located in endoplasmic reticulum membrane
5. bupropion => threohydrobupropion (EC 1.1; RXN66-182)

Genes (5): CYP2B6, CYP2A6, CYP2S1, CYP2U1, CYP4X1
